L-glutamate degradation XI (reductive Stickland reaction)

Organisms with evidence: Escherichia coli str. K-12 substr. MG1655, Acidaminococcus fermentans, Saccharomyces cerevisiae, Arabidopsis thaliana, Peptoniphilus asaccharolyticus, Halobacterium salinarum, Clostridium kluyveri
Source: MetaCyc
The source copy stores no step order; order and directions below are inferred from shared metabolites.

Identifier: PWY-8190
Synonyms: L-glutamate fermentation
Pathway class: Fermentation to Butanoate; L-glutamate Degradation; Stickland Fermentation (Reductive Branch)
Expected taxonomic range: Bacillota; Fusobacteria

Reaction steps:
1. 2-oxoglutarate + NADH + H+ <=> (R)-2-hydroxyglutarate + NAD+ (EC 1.1.1.399; KETOGLUTREDUCT-RXN)
   enzyme: 2-oxoglutarate reductase, gene not recorded (protein 2-oxoglutarate reductase subunit); cofactors: a flavin
   enzyme: 2-oxoglutarate reductase ((R)-2-hydroxyglutarate-forming) [Escherichia coli], encoded by serA (b2913); inhibited by 3-phospho-D-glycerate (noncompetitive), 2-oxoglutarate (competitive), L-serine (allosteric), 3-phosphooxypyruvate (competitive), glycine (allosteric), 2-hydroxyglutarate (competitive); located in cytosol
2. acetyl-CoA + (R)-2-hydroxyglutarate => acetate + (R)-2-hydroxyglutaryl-CoA (EC 2.8.3.12; RXN-1082)
   enzyme: (R)-2-hydroxyglutarate CoA-transferase [Acidaminococcus fermentans], encoded by gctA (Acfer_1819) + gctB (Acfer_1818)
3. (R)-2-hydroxyglutaryl-CoA => H2O + (E)-glutaconyl-CoA (EC 4.2.1.167; RXN-1083)
   enzyme: (R)-2-hydroxyglutaryl-CoA dehydratase, gene not recorded; cofactors: a [4Fe-4S] iron-sulfur cluster
   enzyme: (R)-2-hydroxyglutaryl-CoA dehydratase [Acidaminococcus fermentans], encoded by hgdB (Acfer_1814), hgdA (Acfer_1815)
4. (E)-glutaconyl-CoA + H+ + Na+ => CO2 + crotonyl-CoA + Na+ [out] (EC 7.2.4.5; RXN-19739)
   enzyme: glutaconyl-CoA decarboxylase, gene not recorded
5. crotonyl-CoA + 2 NADH + 2 oxidized ferredoxin [iron-sulfur] cluster => butanoyl-CoA + 2 NAD+ + 2 reduced ferredoxin [iron-sulfur] cluster (EC 1.3.1.109; RXN-16834)
   enzyme: butanoyl-CoA dehydrogenase (NAD+, ferredoxin), gene not recorded
6. L-glutamate + H2O + NAD+ <=> 2-oxoglutarate + ammonium + NADH + H+ (EC 1.4.1.2; GLUTAMATE-DEHYDROGENASE-RXN)
   enzyme: glutamate dehydrogenase (NAD-dependent), gene not recorded (protein glutamate dehydrogenase α subunit)
   enzyme: NAD-dependent glutamate dehydrogenase [Saccharomyces cerevisiae], encoded by GDH2 (YDL215C)
   enzyme: glutamate dehydrogenase (NAD-dependent), gene not recorded (protein NAD-glutamate dehydrogenase subunit); activated by L-arginine, L-threonine, L-serine, L-lysine, L-histidine, L-methionine, L-asparagine, glycine, L-tryptophan, L-cysteine, L-valine, L-glutamine, L-alanine, L-tyrosine, L-leucine, L-aspartate, L-phenylalanine, L-isoleucine; inhibited by oxaloacetate (noncompetitive), hydroxylamine (competitive), adipate (competitive), succinate (noncompetitive), NADP+ (noncompetitive), glutarate (competitive), L-glutamate (noncompetitive), NADH (competitive), fumarate (noncompetitive), 2-oxoglutarate, (S)-malate (noncompetitive)
   enzyme: glutamate dehydrogenase, gene not recorded (protein glutamate dehydrogenase subunit)
   enzyme: glutamate dehydrogenase (NAD-dependent) [Arabidopsis thaliana], encoded by GDH2 (At5g07440)
   enzyme: glutamate dehydrogenase (NAD-dependent) [Peptoniphilus asaccharolyticus], encoded by gdhA (P28997)
   enzyme: glutamate dehydrogenase [Halobacterium salinarum], encoded by gdhA
   enzyme: glutamate dehydrogenase [Arabidopsis thaliana], encoded by GDH1
7. butanoate + acetyl-CoA <=> butanoyl-CoA + acetate (EC 2.8.3.1, 2.8.3.8; R11-RXN)
   enzyme: acetate CoA-transferase [Clostridium kluyveri], encoded by cat3 (A5N390)
   enzyme: acetate CoA-transferase, gene not recorded

Genes (9): serA, gctA, gctB, hgdB, hgdA, GDH2, gdhA, GDH1, cat3
